roots for new R64.5 ORFs
GO-CAM causal activity model. Organism: Saccharomyces cerevisiae S288C.
Gene products: YDL204W-A, YFR035W-A, YGR016C-A, YMR106W-A, YNL040C-A, YNL155C-A

Activities:
1. activity of YDL204W-A [no data found: GO_REF:0000015]
   occurs in: cellular_component [GO_REF:0000015]
   part of: biological_process [GO_REF:0000015]
2. activity of YFR035W-A [no data found: GO_REF:0000015]
   occurs in: cellular_component [GO_REF:0000015]
   part of: biological_process [GO_REF:0000015]
3. activity of YGR016C-A [no data found: GO_REF:0000015]
   occurs in: cellular_component [GO_REF:0000015]
   part of: biological_process [GO_REF:0000015]
4. activity of YMR106W-A [no data found: GO_REF:0000015]
   occurs in: cellular_component [GO_REF:0000015]
   part of: biological_process [GO_REF:0000015]
5. activity of YNL040C-A [no data found: GO_REF:0000015]
   occurs in: cellular_component [GO_REF:0000015]
   part of: biological_process [GO_REF:0000015]
6. activity of YNL155C-A [no data found: GO_REF:0000015]
   occurs in: cellular_component [GO_REF:0000015]
   part of: biological_process [GO_REF:0000015]